MNXR176319: lactotriosylceramide beta-1,4-galactosyltransferase

Reaction: UDP (MNXM1102128) + Lactotetraosylceramides (MNXM527864) = UDP-alpha-D-galactose (MNXM1104754) + Ceramidetrihexoside (MNXM729844)
Not balanced or not checked.
Compounds:
- UDP (MNXM1102128; chebi:58223), C9H11N2O12P2, charge -3, SMILES O=C1C=CN([C@@H]2O[C@H](COP(=O)([O-])OP(=O)([O-])[O-])[C@@H](O)[C@H]2O)C(=O)N1
- Lactotetraosylceramides (MNXM527864; seedM:cpd27395), C45H79N2O23*, charge 0, SMILES [*]C(=O)N[C@@H](CO[C@@H]1O[C@H](CO)[C@@H](O[C@@H]2O[C@H](CO)[C@H](O)[C@H](O[C@@H]3O[C@H](CO)[C@@H](O[C@@H]4O[C@H](CO)[C@H](O)[C@H](O)[C@H]4O)[C@H](O)[C@H]3NC(C)=O)[C@H]2O)[C@H](O)[C@H]1O)[C@H](O)/C=C/CCCCCCCCCCCCC
- UDP-alpha-D-galactose (MNXM1104754; chebi:66914), C15H22N2O17P2, charge -2, SMILES O=C1C=CN([C@@H]2O[C@H](COP(=O)([O-])OP(=O)([O-])O[C@H]3O[C@H](CO)[C@H](O)[C@H](O)[C@H]3O)[C@@H](O)[C@H]2O)C(=O)N1
- Ceramidetrihexoside (MNXM729844; seedM:cpd02942), C39H69N2O18*, charge 0, SMILES [*]C(=O)N[C@@H](CO[C@@H]1O[C@H](CO)[C@@H](O[C@@H]2O[C@H](CO)[C@H](O)[C@H](O[C@@H]3O[C@H](CO)[C@@H](O)[C@H](O)[C@H]3NC(C)=O)[C@H]2O)[C@H](O)[C@H]1O)[C@H](O)/C=C/CCCCCCCCCCCCC
EC numbers: 2.4.1.-

The same reaction in each source database:
- ModelSEED rxn22636 (lactotriosylceramide beta-1,4-galactosyltransferase; RXN-12229.c): UDP-galactose + Ceramidetrihexoside = UDP + Lactotetraosylceramides
